Curated lipid reactions of one Homo sapiens enzyme (SwissLipids):

- ATP + 1,2-diacyl-sn-glycero-3-phospho-1D-myo-inositol-5-phosphate => 1,2-diacyl-sn-glycero-3-phospho-1D-myo-inositol-4,5-bisphosphate + H+ + ADP [RHEA:12281]
- 1 ATP + 1 1,2-dihexadecanoyl-sn-glycero-3-phospho-1D-myo-inositol-5-phosphate => 1 ADP + 1 1,2-dihexadecanoyl-sn-glycero-3-phospho-1D-myo-inositol-4,5-bisphosphate + 1 H+ [RHEA:55993]
- 1 1,2-dihexadecanoyl-sn-glycero-3-phospho-1D-myo-inositol-5-phosphate + 1 GTP => 1 1,2-dihexadecanoyl-sn-glycero-3-phospho-1D-myo-inositol-4,5-bisphosphate + 1 H+ + 1 GDP [RHEA:55965]

This is PIP4K2A (Phosphatidylinositol 5-phosphate 4-kinase type-2 alpha, P48426), Homo sapiens.